11a-Hydroxytetracycline
KEGG compound C21391

Properties:
* Formula: C22H24N2O9
* Exact mass: 460.1482
* Mol weight: 460.43

Reactions:
* Tetracycline + NADPH + H+ + Oxygen <=> 11a-Hydroxytetracycline + NADP+ + H2O (R11449, EC 1.14.13.231)

Pathways:
* Tetracycline biosynthesis (map00253)

Classification:
* Lipids > PK  Polyketides > PK07 Linear tetracyclines

Cross-references:
* PubChem: 328082934
